Ligand: Cholesterol (made or released through DHCR24)
Organism: Homo sapiens

Receptors in cell-cell communication lists:
RORA (Nuclear receptor ROR-alpha): listed by CellChatDB v2, CellPhoneDB v5; Cholesterol signalling; non-protein signaling; Signaling by Cholesterol/Desmosterol; ligand-receptor; PMID 12467577
RORC (Nuclear receptor ROR-gamma): listed by CellChatDB v2, CellPhoneDB v5; Cholesterol signalling; non-protein signaling; Signaling by Cholesterol/Desmosterol; ligand-receptor